MNXR171723: reaction in the MetaNetX namespace

Reaction: UDP + H(+) + 3beta-hydroxy-16alpha,17alpha-epoxypregnenolone 3-beta-D-glucoside = UDP-alpha-D-glucose + 3beta-hydroxy-16alpha,17alpha-epoxypregnenolone
Mass and charge balanced.

The same reaction in each source database:
- Rhea 61940: 3beta-hydroxy-16alpha,17alpha-epoxypregnenolone + UDP-alpha-D-glucose = 3beta-hydroxy-16alpha,17alpha-epoxypregnenolone 3-beta-D-glucoside + UDP + H(+)
